Reaction: losartan carboxylic acid + H2O = losartan + O2
Mass and charge balanced.

The same reaction in each source database:
- BiGG: H2O H2O + H+ + Losartan-E3174/ losartan-M6 = O2 O2 + Losartan

Names: Oxidation of losartan to active metabolite EXP3174 (M6) in hepatocytes

Source identifiers: BiGG LST4EXPhr
MetaNetX MNXR159459
